Transcription factor: TLX2 (T cell leukemia homeobox 2)
Species: Homo sapiens
Database: CollecTRI
Content: signed transcription factor to target gene interactions collected from curated and text-mined resources

Activated targets (1):
- RET (ret proto-oncogene): ExTRI, GEREDB, Pavlidis2021; PMID 16127999

Targets with no sign in the literature, counted as activated by default (4):
- ANXA5 (annexin A5): ExTRI; PMID 23436819
- PHOX2A (paired like homeobox 2A): ExTRI; PMID 17505528
- PHOX2B (paired like homeobox 2B): ExTRI; PMID 17505528
- SLC8A3 (solute carrier family 8 member A3): ExTRI; PMID 16306395
